ETV3: innate immunity interactions
Curated in InnateDB. Organism: Homo sapiens.

- APP physically associates with ETV3 (physical association). protein array, PMID 21832049